Organism: Histophilus somni (strain 2336) (Haemophilus somnus)

Member: Uronate isomerase, gene uxaC (HSM_0409), UniProt B0URH4, EC 5.3.1.12
  D-glucuronate = D-fructuronate [RHEA:13049]
  aldehydo-D-galacturonate = keto-D-tagaturonate [RHEA:27702]
  Evidence for the pathway: by sequence model
Member: Mannonate dehydratase, gene uxuA (HSM_0415), UniProt B0URI0, EC 4.2.1.8
  D-mannonate = 2-dehydro-3-deoxy-D-gluconate + H2O [RHEA:20097]
  Cofactors: Fe(2+), Mn(2+)
  Function: Catalyzes the dehydration of D-mannonate.
  Evidence for the pathway: by sequence model

Pathway: pentose and glucuronate interconversion (carbohydrate metabolism) in Histophilus somni (strain 2336) (Haemophilus somnus).
